Transcription factor: eve (even skipped)
Organism: Drosophila melanogaster
Source: DroID transcription factor to gene interactions

Targets from REDfly-18-JAN-11 (6):
- en (engrailed)
- abd-A (abdominal A)
- gsb (gooseberry)
- Ubx (Ultrabithorax)
- PCNA (Proliferating cell nuclear antigen)
- tin (tinman)

Targets from modENCODE-24-JAN-11 (399):
Pcyt1, yellow-e3, Ntf-2, CG31626, CG10903, CG15118, ced-6, Tmep, Rab35, CG14767, ric8a, CG6428, Abd-B, Roc2, CG15594, CG11076, FBgn0035707, CG11127, CtsL4, ais, Buffy, tra2, Invadolysin, larp, CG32533,
RpL32, zpg, CG14130, gcl, Wbp2, RpS4, CG13698, TORIP, homer, CG34189, ebd1, XNP, Pino, egg, Karybeta3, l(3)05822, Liprin-alpha, CG12991, shn, gce, CG10512, Mettl4, ClpX, Tao, wapl,
mid, Sirt2, CG3107, PpV, Rfk, w, mRRF1, Kebab, CG10669, BtbVII, Nhe3, mir-9a, Rnb, CG7071, CG14966, drl, DCTN4-p62, Vps60, CG15725, Hipk, FBgn0051713, RpL36, hbn, polybromo, CycE,
CG6674, CG2747, mud, CG10948, CG16813, CG1910, Ost48, Ama, kis, mir-1002, mir-10, srp, Obp28a, kay, CG34332, ACXB, seq, SPoCk, ssp3, MRP, CG30350, mirr, Tango14, FBgn0003732, gt,
Patsas, mRpS14, CG10809, tld, CG5267, Cdk7, YME1L, wntD, egr, barr, tll, CG12659, kibra, S, CG9917, lbl, CG17002, RhoGAP16F, CG31482, CG7884, vimar, CG13097, Ccdc58, ND-B14.5A, psq,
Coq5, prd, snf, wake, anchor, CG1578, tyf, run, FBgn0000556, Gfat2, CG8379, CG17776, Pax, Slik, CG7997, CG9391, CG32579, mtgo, CG2915, CG8490, Pka-C1, 128up, heph, CG34408, rumi,
CG4701, PSMG1, CG17806, SP1173, Bx, Nt5c, mrva, fru, Vha100-1, Smyd4-3, CG31522, Pura, Nup62, Cpr65Ax1, FBgn0032359, kuk, lov, Chchd3, Vps28, CG42307, Tip60, ebi, SNCF, Fatp3, CG13085,
CG32448, Cc2d2a, Rpn8, Mtr4, CG33798, Hus1-like, fbl, Tsp42Ej, CG7943, foxo, CG9168, CRMP, ClpP, TBC1d7, vers, Patr-1, wun, Cpr64Ac, aust, ftz, ASPP, CG4360, CG7564, Ankle2, ZnT35C,
Surf6, CG14441, stet, E(spl)malpha-BFM, CG10979, dgt6, capt, CG11458, ttv, Fmr1, sick, CG4238, Ada, caps, CG32040, lok, CG7156, Not1, CG14110, insc, Mybbp1A, Prosalpha6, msi, phtm, aru,
pnr, rdgC, CG15480, dikar, CG10280, CG1951, MAGE, Cyp4e1, eIF4E6, CG4702, CG42488, CG9297, grn, gdl-ORF39, CG14014, lin, alpha-Est1, CG17977, Dnaaf4, CG8850, CG32066, CG10680, Zip88E, Jhbp12, CG14434,
numb, CG11902, mRpL32, CG31019, Naa30B, CG4619, Tbc1d22, Trf4-1, CG14907, lolal, grh, Ip6k, mir-9c, Frq1, CG33543, rdx, Ptr, elav, CG13653, otp, Brd, sfl, nst, 14-3-3epsilon, HEATR2,
CG3713, ThrRS, Targ1, nero, CG3588, hkb, Usp12-46, CG11141, Gga, tna, CG9467, rdgA, mir-277, Glo1, wdb, IscU, Hr39, Tm2, CG7650, lig, Prosalpha6T, CG13390, fz2, CG15399, Arl5,
CG13671, FBgn0037636, Myo95E, CCT7, CG33293, CG12581, Pih1D1, su(Hw), CG3434, bdwf, Tollo, CG42663, Fntb, CG12948, Doc2, scrib, Moe, FBgn0262720, Tm1, CatB, AP-2alpha, CG5116, Su(var)205, CG5359, Z600,
Pka-C3, Crag, CG14621, Ppa, Pgi, gb, CG14427, nub, Targ2, Naa15-16, Smg5, CG42238, zen, Npc1a, gprs, CG32564, FBgn0026370, CG42540, Mabi, gdl, Gr39a, CG32264, qless, PGRP-SC2, Rgl,
CG8303, CG3386, CG7029, comm2, mus312, CG1371, ema, Dci, mir-968, CG44838, mir-9b, Su(z)2, Shawl, RpS11, mir-bft, ImpE3, Mayo, PpD3, CG15561, CG5087, E2f2, CG32547, beag, CG7044, CG32280,
CG13029, VhaAC39-2, tou, Zir, JMJD6, CG31342, CG8112, CG3226, shep, Drice, PIG-U, Muted, CG8526, siz, smg, mir-315, mir-34, asrij, CG14864, CG32846, FBgn0005630, Alr, CG43658, ninaA

Targets from modENCODE-24-JAN-11,REDfly-18-JAN-11 (1):
eve
